Increased, agitation
Key event 1345, AOP-Wiki

Level of organisation: Molecular
Upstream events: Decreased, neuroplasticity

Part of:
- Network of SSRIs (selective serotonin reuptake inhibitors) (AOP 214, as adverse outcome)
- Mental stress to agitation (AOP 222, as adverse outcome)
- Serotonin transporter activation to agitation (AOP 225, as adverse outcome)